Organism: Mus musculus
Source: miRTarBase
Content: experimentally tested microRNA to target interactions; genes are those of the organism named

Weak evidence from HITS-CLIP聽, PMID 24038734 (7):
- Cdh6 (cadherin 6)
- Ehd3 (EH-domain containing 3)
- Fhl2 (four and a half LIM domains 2)
- Gli2 (GLI-Kruppel family member GLI2)
- Kcnq5 (potassium voltage-gated channel, subfamily Q, member 5)
- Tmem106b (transmembrane protein 106B)
- Zswim1 (zinc finger SWIM-type containing 1)

microRNA: hsa-miR-223-5p
